Caption: Proposed concurrent pathways of activation of effector CD4+CD25−FOXP3−T cells and CD4+CD25+FOXP3+ tTreg cells in parasite-infected hosts immunized with myelin basic protein (MBP) and complete Freund’s adjuvant to induce experimental autoimmune encephalomyelitis (EAE). Upper section shows response to parasites and lower section response to MBP. Effector CD4+ T cells with TCR that recognize the parasite antigens are predominantly activated to a type-2 response, with initial production of interleukin (IL)-4, then IL-5. Some Th1 and Th17 cells are activated by the parasites. IL-4 has two effects on tTreg. First, it polyclonally activates them like IL-2. Second, tTreg with TCR specific to the immunizing antigen are activated by IL-4 to proliferate and express IL-5Rα. CD4+ effector T cells that recognize autoantigen are activated to mainly Th1 and Th17 cells with a smaller T helper 2 (Th2) response. IL-2 also has two effects on tTreg. First, it both polyclonally expands them. Second, tTreg with receptor for autoantigen are activated to express receptors for Type-1 cytokines IFN-γ and IL-12 (pathway not illustrated here). These antigen-specific Th1-activated Treg usually control immune inflammation and lead to clinical recovery of EAE. The pathway we propose mediates the effect of parasite infection on EAE is induced by type-2 responses. IL-4 activates tTreg with TCR for autoantigen to expand and express IL-5Rα. These antigen-specific Treg suppress specific Th1 and Th17 responses, thus further polarizing the response to Th2 (). Further stimulation with both specific antigen and IL-5, not IL-4, induces them to proliferate and differentiate into highly potent antigen-specific Th2-like Treg that inhibit the autoimmune response. Our hypothesis is that type-2 response to the parasite infection produces excess IL-4 and IL-5 that as a bystander effect promotes expansion of autoantigen-specific Treg that are dependent on IL-5 for their survival.
Paper: Interleukin-5 Mediates Parasite-Induced Protection against Experimental Autoimmune Encephalomyelitis: Association with Induction of Antigen-Specific CD4+CD25+ T Regulatory Cells. Giang T. Tran, et al. Front Immunol. 2017;8:1453. PMC5671975, Figure 1
Pathway figure: Interleukin-5 Mediates Parasite-Induced Protection against Experimental Autoimmune Encephalomyelitis: Association with Induction of Antigen-Specific CD4+CD25+ T Regulatory Cells
